Complex Interplay between the RUNX Transcription Factors and Wnt/Beta-Catenin Pathway in Cancer: A Tango in the Night
Complex Interplay between the RUNX Transcription Factors and Wnt/β-Catenin Pathway in Cancer: A Tango in the Night. Kerri Sweeney, et al. Mol Cells. 2020 Feb 29;43(2):188-197. PMC7057843, F2

A summary of the interaction between RUNX and Wnt signalling showing that RUNX can transcriptionally regulate a number of Wnt pathway genes whilst the RUNX genes themselves are subject to regulation by β-catenin, the transcriptional mediator of the canonical Wnt pathway. Also highlighted is the cooperation between both β-catenin and RUNX in the regulation of Wnt target genes. The kinase GSK3β is an important component of the β-catenin destruction complex but can also phosphorylate RUNX and inhibit function.

Automatic matches of the figure's words to Homo sapiens gene names (unchecked): CBFB, WNT1, WNT5A, WNT6, WNT7A, WNT8A, WNT8B, WNT10B, WNT2B, WNT16, WNT2, WNT3, WNT7B, WNT11, WNT9A, WNT9B, WNT4, WNT10A, WNT5B, WNT3A, GSK3B
